EC 4.3.2.1: argininosuccinate lyase (BRENDA) (part 1 of 3)
Reaction: 2-(Nomega-L-arginino)succinate = fumarate + L-arginine
Class: Lyases > Carbon-nitrogen lyases > Amidine-lyases
Synonyms: argininosuccinase, argininosuccinic acid lyase, arginine-succinate lyase, lyase, argininosuccinate, ASL, ASAL, delta2-crystallin, Argininosuccinate lyase, Arginosuccinase, L-argininosuccinate arginine-lyase, delta2 crystallin, AL, ArgH, ARG4, hASL, Rv1659
BRENDA pathways: arginine metabolism; urea cycle
KEGG pathways: Alanine, aspartate and glutamate metabolism; Biosynthesis of secondary metabolites
MetaCyc pathways: L-arginine biosynthesis I (via L-ornithine); L-arginine biosynthesis II (acetyl cycle); L-arginine biosynthesis III (via N-acetyl-L-citrulline); L-arginine biosynthesis IV (archaea); canavanine biosynthesis; nitric oxide biosynthesis II (mammals); urea cycle

Raushel, F.M. Nitro analogs of substrates for argininosuccinate synthetase and argininosuccinate lyase (1984), Arch. Biochem. Biophys., 232, 520-525.
Organisms: Bos taurus
Substrates and products: argininosuccinate -> fumarate + L-Arg
Inhibitors (-): N3-(L-1-carboxy-2-nitroethyl)-L-arginine
Source tissue: liver

Matuo, S.; Tatsuno, M.; Kobayashi, K.; Saheki, T.; Miyata, T.; Iwanaga, S.; Amaya, Y.; Mori, M. Isolation of cDNA clones of human argininosuccinate lyase and corrected amino acid sequence (1988), FEBS Lett., 234, 395-399.
Organisms: Homo sapiens
Natural substrates and products: argininosuccinate -> ? (urea cycle enzyme, deficiency results in argininosuccinic aciduria)
Substrates and products: argininosuccinate -> fumarate + L-Arg
Source tissue: liver

Miura, T.; Kashiwamura, M.; Kimura, M. An enzymatic method for the assay of serum argininosuccinate lyase (1987), Anal. Biochem., 164, 482-487.
Organisms: Homo sapiens, Sus scrofa
Substrates and products: argininosuccinate -> fumarate + L-Arg [Homo sapiens, Sus scrofa]
Source tissue: kidney [Sus scrofa]
Application: analysis (the rapid and sensitive assay method is used to detect increases in the activity in serum from patients with liver diseases) [Sus scrofa]

Lusty, C.J.; Ratner, S. Reaction of argininosuccinase with bromomesaconic acid: role of an essential lysine in the active site (1987), Proc. Natl. Acad. Sci. USA, 84, 3176-3180.
Organisms: Bos taurus
Substrates and products: argininosuccinate -> fumarate + L-Arg
Inhibitors (-): bromomesaconic acid (argininosuccinate completely protects, Lys51 has an essential role in binding of argininosuccinate and consequently is essential in catalysis; inactivation follows pseudo-first-order kinetics)
Source tissue: liver

Farrell, K.; Overton, S. Characterization of argininosuccinate lyase (EC 4.3.2.1) from Chlamydomonas reinhardtii (1987), Biochem. J., 242, 261-266.
Organisms: Chlamydomonas reinhardtii
Substrates and products: argininosuccinate -> fumarate + L-Arg
KM: 0.26 mM for argininosuccinate (pH 7.5, 37°C)
Subunits: 4 * 50000, SDS-PAGE
Molecular weight: 50000 Da (4 * 50000, SDS-PAGE); 218000 Da (gel filtration)

O'Brien, W.E.; McInnes, R.; Kalumuck, K.; Adcock, M. Cloning and sequence analysis of cDNA for human argininosuccinate lyase (1986), Proc. Natl. Acad. Sci. USA, 83, 7211-7215.
Organisms: Homo sapiens, Saccharomyces cerevisiae
Substrates and products: argininosuccinate -> fumarate + L-Arg [Homo sapiens, Saccharomyces cerevisiae]
Source tissue: liver [Homo sapiens]
Subunits: x * 51663, calculation from nucleotide sequence [Homo sapiens]; x * 51944, calculation from nucleotide sequence [Saccharomyces cerevisiae]
Molecular weight: 51663 Da (x * 51663, calculation from nucleotide sequence) [Homo sapiens]; 51944 Da (x * 51944, calculation from nucleotide sequence) [Saccharomyces cerevisiae]

Garrard, L.J.; Bui, Q.T.N.; Nygaard, R.; Raushel, F.M. Acid-base catalysis in the argininosuccinate lyase reaction (1985), J. Biol. Chem., 260, 5548-5553.
Organisms: Bos taurus
Substrates and products: argininosuccinate <=> fumarate + L-Arg; fumarate + L-Arg <=> argininosuccinate
Inhibitors (-): 1-ethyl-3-(3-diethylaminopropyl)carbodiimide (at pH 6); diethyl dicarbonate
Source tissue: liver
pH optimum: 7.5 (a plateau above pH 7.5, cleavage of argininosuccinate); 7.5 (a plateau below pH 7.5, formation of argininosuccinate)

Garred, L.J.; Mathis, J.M.; Raushel, F.M. Substrate-induced inactivation of argininosuccinate lyase by monofluorofumarate and difluorofumarate (1983), Biochemistry, 22, 3729-3735.
Organisms: Bos taurus
Substrates and products: argininosuccinate -> fumarate + L-Arg; argininosuccinate <=> fumarate + L-Arg; difluorofumarate + L-Arg -> ?; fumarate + L-Arg <=> argininosuccinate; monofluorofumarate + L-Arg -> ?
Inhibitors (-): acetylenedicarboxylate; difluorofumarate (pseudo-first-order process); monofluorofumarate (reversible, pseudo-first-order process)
KM: 0.046 mM for difluorofumarate; 0.067 mM for fumarate; 1.4 mM for monofluorofumarate
Source tissue: liver

Raushel, F.M.; Nygaard, R. Kinetic mechanism of bovine liver argininosuccinate lyase (1983), Arch. Biochem. Biophys., 221, 143-147.
Organisms: Bos taurus
Reaction and mechanism: 2-(Nomega-L-arginino)succinate = fumarate + L-arginine (random mechanism with the formation of two dead-end complexes: enzyme-argininosuccinate-fumarate and enzyme-argininosuccinate-arginine)
Substrates and products: argininosuccinate -> fumarate + L-Arg
Inhibitors (-): Arg (noncompetitive versus argininosuccinate); citrulline (competitive versus Arg and noncompetitive versus argininosuccinate and fumarate); fumarate (noncompetitive versus argininosuccinate); succinate (dead-end inhibitor)
Source tissue: liver

Palekar, A.G.; Mantagos, S. Human liver arginiosuccinase purification and partial characterization (1981), J. Biol. Chem., 256, 9192-9194.
Organisms: Homo sapiens
Substrates and products: argininosuccinate -> fumarate + L-Arg
KM: 0.1 mM for argininosuccinate
Specific activity: 20 µmol/min/mg
Source tissue: liver
Subunits: tetramer (4 * 50000, SDS-PAGE)
Molecular weight: 50000 Da (4 * 50000, SDS-PAGE); 200000 Da (gel filtration)
Thermal stability: 4 °C (Tris-HCl buffer, pH 8.5, 50% loss of activity after 2.3 h); 38 °C (30 min, stable)
Storage: 4°C, Tris-HCl buffer, pH 8.5, 50% loss of activity after 2.3 h

O'Brien, W.E.; Barr, R.H. Argininosuccinate lyase: purification and characterization from human liver (1981), Biochemistry, 20, 2056-2060.
Organisms: Homo sapiens
Substrates and products: argininosuccinate <=> fumarate + L-Arg; fumarate + L-Arg <=> argininosuccinate
KM: 0.2 mM for argininosuccinate; 3 mM for Arg; 5.3 mM for fumarate
Specific activity: 8 µmol/min/mg (formation of argininosuccinate); 10.3 µmol/min/mg (cleavage of argininosuccinate)
Source tissue: liver
Subunits: tetramer (4 * 49000, SDS-PAGE)
Molecular weight: 49000 Da (4 * 49000, SDS-PAGE); 187000 Da (equilibrium sedimentation)
pH optimum: 6.8-7.2 (formation of argininosuccinate); 7.5 (formation of argininosuccinate)
pH stability: 7 (at 4°C and at 25°C, 8 h, stable); 8.2 (25°C, about 40% loss of activity after 8 h); 8.2 (4°C, about 60% loss of activity after 4 h)
Stability: repeated freezing and thawing does not appreciably alter the activity
Storage: frozen in 0.1 M potassium phosphate, pH 7.0, stable

Murakami-Murofushi, K.; Rainer, S. Argininosuccinase from bovine brain: isolation and comparison of catalytic, physical, and chemical properties with the enzymes from liver and kidney (1979), Anal. Biochem., 95, 139-155.
Organisms: Bos taurus
Substrates and products: argininosuccinate -> fumarate + L-Arg
Inhibitors (-): the antibody of the liver enzyme is an effective inhibitor of brain enzyme
Source tissue: brain
Subunits: tetramer (4 * 50000, SDS-PAGE)
Molecular weight: 50000 Da (4 * 50000, SDS-PAGE); 202000 Da (gel filtration)
Stability: Arg or phosphate ions protect from cold inactivation
Storage: 0°C, Tris buffer, pH 8.5, 50% loss of activity after 2.5 h
Purification: brain

Matagne, R.F.; Schlösser, J.P. Purification and subunit structure of argininosuccinate lyase from Chlamydomonas reinhardi (1977), Biochem. J., 167, 71-75.
Organisms: Chlamydomonas reinhardtii
Substrates and products: argininosuccinate -> fumarate + L-Arg
Specific activity: 0.38 µmol/min/mg
Subunits: hexamer (5 or 6 * 39000, SDS-PAGE); pentamer (5 or 6 * 39000, SDS-PAGE)
Molecular weight: 39000 Da (5 or 6 * 39000, SDS-PAGE); 190000 Da (disc gel electrophoresis); 200000 Da

Menyhart, J.; Grof, J. Urea as a selective inhibitor of argininosuccinate lyase (1977), Eur. J. Biochem., 75, 405-409.
Organisms: Rattus norvegicus
Substrates and products: argininosuccinate -> fumarate + L-Arg
Inhibitors (-): Urea (competitive)
Localisation: mitochondrion
Source tissue: liver

Rochovansky, O. On the role of substrate and GTP in the regulation of argininosuccinase activity (1975), J. Biol. Chem., 250, 7225-72300.
Organisms: Bos taurus
Natural substrates and products: metabolic role in biosynthesis of Arg and urea
Substrates and products: argininosuccinate -> fumarate + L-Arg
Cofactors: GDP (0.2 mM, slight stimulation)
Activators (+): GTP (0.2 mM, stimulates)
KM: 0.037 mM for argininosuccinate (Km-value at low concentrations of argininosuccinate); 0.16 mM for argininosuccinate (Km-value at high concentrations of argininosuccinate)
Source tissue: liver

Lusty, C.J.; Ratner, S. Biosynthesis of urea. XIV. The quaternary structure of argininosuccinase (1972), J. Biol. Chem., 247, 7010-7022.
Organisms: Bos taurus
Substrates and products: argininosuccinate -> fumarate + L-Arg
Source tissue: liver
Subunits: tetramer (4 * 50400, equilibrium sedimentation in presence of urea and guanidine hydrochloride)
Molecular weight: 50400 Da (4 * 50400, equilibrium sedimentation in presence of urea and guanidine hydrochloride)

Bray, R.C.; Ratner, S. Argininosuccinase from bovine kidney: comparison of catalytic, physical, and chemical properties with the enzyme from bovine liver (1971), Arch. Biochem. Biophys., 146, 531-541.
Organisms: Bos taurus
Substrates and products: argininosuccinate -> fumarate + L-Arg
KM: 0.144 mM for argininosuccinate (31°C); 0.146 mM for argininosuccinate (26°C); 0.151 mM for argininosuccinate (21°C)
Specific activity: 23 µmol/min/mg
Source tissue: kidney
Stability: phosphate, arsenate, 20% dimethylsulfoxide or 20% glycerol protects against cold inactivation
Purification: kidney

Wu, C.Y.; Lee, H.J.; Wu, S.H.; Chen, S.T.; Chiou, S.H.; Chang, G.G. Chemical mechanism of the endogenous argininosuccinate lyase activity of duck lens delta2-crystallin (1998), Biochem. J., 333, 327-334.
Organisms: Anas platyrhynchos
Reaction and mechanism: 2-(Nomega-L-arginino)succinate = fumarate + L-arginine (stepwise E1cB mechanism, rate-limiting step probably at the C-N bond-cleavage step)
Substrates and products: argininosuccinate -> fumarate + L-Arg; fumarate + L-Arg -> argininosuccinate; fumarate + L-canavanine -> ? (at 78% of the activity with L-Arg)
Inhibitors (-): diethyl dicarbonate
Source tissue: lens
pH stability: 5.5-8.5 (stable for at least 20 min)

Piatigorsky, J.; Horwitz, J. Characterization and enzyme activity of argininosuccinate lyase/delta-crystallin of the embryonic duck lens (1996), Biochim. Biophys. Acta, 1295, 158-164.
Organisms: Anas platyrhynchos
Protein: 5 major isoform of the enzyme
Substrates and products: argininosuccinate -> fumarate + L-Arg
KM: 0.1 mM for argininosuccinate (enzyme form deltaB); 0.13 mM for argininosuccinate (enzyme form deltaC); 0.183 mM for argininosuccinate (enzyme form deltaD); 0.187 mM for argininosuccinate (enzyme form deltaE)
Source tissue: lens
Thermal stability: 65 °C (complete denaturation)

Auchincloss, A.H.; Loroch, A.I.; Rochaix, J.D. The argininosuccinate lyase gene of Chlamydomonas reinhardtii: cloning of the cDNA and its characterization as a selectable shuttle marker (1999), Mol. Gen. Genet., 261, 21-30.
Organisms: Chlamydomonas reinhardtii

Matsubasa, T.; Takiguchi, M.; Amaya, Y.; Matsuda, I.; Mori, M. Structure of the rat argininosuccinate lyase gene: close similarity to chicken delta-crystallin genes (1989), Proc. Natl. Acad. Sci. USA, 86, 592-596.
Organisms: Gallus gallus, Rattus norvegicus
Natural substrates and products: enzyme is involved in arginine biosynthesis and in urea cycle [Rattus norvegicus]
Source tissue: liver [Rattus norvegicus]

Kondoh, H.; Araki, I.; Yasuda, K.; Matsubasa, T.; Mori, M. Expression of the chicken delta 2-crystallin gene in mouse cells: evidence for encoding of argininosuccinate lyase (1991), Gene, 99, 267-271.
Organisms: Gallus gallus
Cloning: expression in mouse cells

Turner, M.A.; Achyuthan, A.M.; Hershfield, M.S.; McInnes, R.R.; Howell, P.L. Expression, purification, crystallization and preliminary X-ray analysis of human argininosuccinic acid lyase (1994), J. Mol. Biol., 239, 336-338.
Organisms: Homo sapiens

Chiou, S.H.; Lee, H.J.; Chu, H.; Lai, T.A.; Chang, G.G. Screening and kinetic analysis of delta-crystallins with endogenous argininosuccinate lyase activity in the lenses of vertebrates (1991), Biochem. Int., 25, 705-713.
Organisms: Anas platyrhynchos, Anser sp., Gallus gallus
Reaction and mechanism: 2-(Nomega-L-arginino)succinate = fumarate + L-arginine (random uni-bi kinetic mechanism) [Gallus gallus, Anas platyrhynchos, Anser sp.]
Substrates and products: argininosuccinate -> fumarate + L-arginine [Anser sp.]
KM: 0.022 mM for argininosuccinate [Anas platyrhynchos]; 0.029 mM for argininosuccinate [Anser sp.]
kcat: 2500 s-1 for argininosuccinate [Anser sp.]; 2930 s-1 for argininosuccinate [Anas platyrhynchos]
Source tissue: lens [Gallus gallus, Anas platyrhynchos]
Subunits: tetramer (4 * 50000, SDS-PAGE) [Gallus gallus]
Molecular weight: 50000 Da (4 * 50000, SDS-PAGE) [Gallus gallus]; 190000 Da (gel filtration) [Gallus gallus]

Voorter, C.E.M.; Salemink, I.; de Jong, W.W. delta-Crystallin is more thermostable than mammalian argininosuccinate lyase (1993), Exp. Eye Res., 56, 733-735.
Organisms: Anas platyrhynchos, Bos taurus, Sus scrofa
Substrates and products: fumarate + L-Arg <=> argininosuccinate [Sus scrofa, Bos taurus, Anas platyrhynchos]
Source tissue: lens [Anas platyrhynchos]; liver [Sus scrofa, Bos taurus]
Thermal stability: 49 °C (20 min, 50% inactivation) [Sus scrofa]; 52 °C (20 min, 50% inactivation) [Bos taurus]; 60 °C [Anas platyrhynchos]; 60 °C (20 min, 50% inactivation) [Sus scrofa]

Barbosa, P.; Wistow, G.J.; Cialkowski, M.; Piatigorsky, J.; O'Brien, W.E. Expression of duck lens delta-crystallin cDNAs in yeast and bacterial hosts (1991), J. Biol. Chem., 266, 2319-2322.
Organisms: Anas platyrhynchos
KM: 0.35 mM for argininosuccinate
Source tissue: lens
Cloning: expression in Saccharomyces cerevisiae and in Escherichia coli

Lee, H.J.; Lin, C.C.; Chiou, S.H.; Chang, G.G. Characterization of the multiple forms of duck lens delta-crystallin with endogenous argininosuccinate lyase activity (1994), Arch. Biochem. Biophys., 314, 31-38.
Organisms: Anas platyrhynchos
Protein: multiple forms
KM: Km-values of the multiple form of delta-crystallin; 0.007 mM for argininosuccinate (delta-crystallin IVa); 0.008 mM for argininosuccinate (delta-crystallin IIIa); 0.016 mM for argininosuccinate (delta-crystallin Ia and delta-crystallin IIa); 0.024 mM for argininosuccinate (delta-crystallin IVb); 0.031 mM for argininosuccinate (delta-crystallin IIIb); 0.039 mM for argininosuccinate (delta-crystallin VIb); 0.042 mM for argininosuccinate (delta-crystallin Vb); 0.044 mM for argininosuccinate (delta-crystallin VIIb); 0.05 mM for argininosuccinate (delta-crystallin IIb)
Source tissue: lens
Post-translational modification: origin of the multiple forms is due to post-translational oxidative modification of the protein
Subunits: x * 55000, SDS-PAGE
Molecular weight: 55000 Da (x * 55000, SDS-PAGE)
Thermal stability: enzyme forms with higher isoelectric point are much more thermostable than those with lower pI values; 60 °C (30 min, enzyme form deltaIIb and deltaIVb are stable)

Lee, H.J.; Chiou, S.H.; Chang, G.G. Inactivation of the endogenous argininosuccinate lyase activity of duck delta-crystallin by modification of an essential histidine residue with diethyl pyrocarbonate (1993), Biochem. J., 293, 537-544.
Organisms: Anas platyrhynchos
Inhibitors (-): diethyl dicarbonate modification of an essential His

Chakraborty, A.R.; Davidson, A.; Howell, P.L. Mutational analysis of amino acid residues involved in argininosuccinate lyase activity in duck delta II crystallin (1999), Biochemistry, 38, 2435-2443.
Organisms: Anas platyrhynchos, Homo sapiens
Protein: wild type and mutant enzymes: S114A, R113N, S284A, Y323F, E296Q, r115N, N116L, T161V, S283A, and Y323I [Anas platyrhynchos]
Reaction and mechanism: 2-(Nomega-L-arginino)succinate = fumarate + L-arginine (5 residues are essential for catalytic activity: R115, N116, T161, S283, and E296) [Anas platyrhynchos]
KM: 0.02 mM for argininosuccinate (mutant enzyme S284A) [Anas platyrhynchos]; 0.03 mM for argininosuccinate (mutant enzyme R113N) [Anas platyrhynchos]; 0.07 mM for argininosuccinate (wild-type enzyme) [Anas platyrhynchos]; 0.09 mM for argininosuccinate (mutant enzyme S114A) [Anas platyrhynchos]; 0.4 mM for argininosuccinate [Anas platyrhynchos]; 1.7 mM for argininosuccinate (mutant enzyme Y323F) [Anas platyrhynchos]
kcat: 0.12 s-1 for argininosuccinate (mutant enzyme S284A) [Anas platyrhynchos]; 0.43 s-1 for argininosuccinate (mutant enzyme Y323F) [Anas platyrhynchos]; 0.62 s-1 for argininosuccinate (mutant enzyme R113N) [Anas platyrhynchos]; 2.42 s-1 for argininosuccinate (mutant enzyme S114A) [Anas platyrhynchos]; 3.28 s-1 for argininosuccinate [Homo sapiens]; 4.9 s-1 for argininosuccinate (wild-type enzyme) [Anas platyrhynchos]
Source tissue: lens [Anas platyrhynchos]
Variants: E296Q (retains only 0.001% residual activity) [Anas platyrhynchos]; N116L (no activity) [Anas platyrhynchos]; R115N (no activity) [Anas platyrhynchos]; S283A (no activity) [Anas platyrhynchos]; S384A (catalytic efficiency is decreased by an order of magnitude in comparison to wild-type delta II crystallin) [Anas platyrhynchos]; T161V (no activity) [Anas platyrhynchos]; Y323F (catalytic efficiency is decreased by an order of magnitude in comparison to wild-type delta II crystallin) [Anas platyrhynchos]; Y323I (no activity) [Anas platyrhynchos]

Sampaleanu, L.M.; Vallee, F.; Thompson, G.D.; Howell, P.L. Three-dimensional structure of the argininosuccinate lyase frequently complementing allele Q286R (2001), Biochemistry, 40, 15570-15580.
Organisms: Homo sapiens
Protein: mutations in ASL result in the clinical condition argininosuccinic aciduria, an autosomal recessive disorder
Natural substrates and products: (Nomega-L-arginino)succinate <=> fumarate + L-arginine
Substrates and products: (Nomega-L-arginino)succinate -> fumarate + L-arginine; N,N'-bis(tert-butoxycarbonyl)-5-[(3-aminopropyl)amino]pentan-1-ol -> ?
KM: 0.12 mM for N,N'-bis(tert-butoxycarbonyl)-5-[(3-aminopropyl)amino]pentan-1-ol (pH 7.6)
kcat: 34.5 s-1 for N,N'-bis(tert-butoxycarbonyl)-5-[(3-aminopropyl)amino]pentan-1-ol (pH 7.6)
Variants: Q286R (frequently complementing allele, 2% of wild-type kcat); R12Q (6% of wild-type kcat)
Crystal structure: hanging-drop vapor diffusion, crystal structure of Q286R mutant at 2.65 A
Cloning: expression in Escherichia coli
Purification: recombinant ASL
Names used: ASL

Yu, B.; Thompson, G.D.; Yip, P.; Howell, P.L.; Davidson, A.R. Mechanisms for intragenic complementation at the human argininosuccinate lyase locus (2001), Biochemistry, 40, 15581-15590.
Organisms: Homo sapiens
Protein: ASL deficiency results in the autosomal, recessive disorder argininosuccinic aciduria
Natural substrates and products: (Nomega-L-arginino)succinate <=> fumarate + L-arginine
Substrates and products: (Nomega-L-arginino)succinate -> fumarate + L-arginine; N,N'-bis(tert-butoxycarbonyl)-5-[(3-aminopropyl)amino]pentan-1-ol -> ?
KM: 0.12 mM for N,N'-bis(tert-butoxycarbonyl)-5-[(3-aminopropyl)amino]pentan-1-ol
kcat: 34.5 s-1 for N,N'-bis(tert-butoxycarbonyl)-5-[(3-aminopropyl)amino]pentan-1-ol
Variants: A398D (no activity, 15.55 of wild-type activity if coexpressed with Q286R); D87G (no activity, 35.2% of wild-type activity if coexpressed with Q286R); M360T (no actiivty, 10% of wild-type activity if coexpressed with Q286R); Q286R (3% of wild-type activity)
Cloning: expression in Escherichia coli and COS-7 cells
Purification: recombinant ASL
Names used: ASL

Braissant, O.; Gotoh, T.; Loup, M.; Mori, M.; Bachmann, C. L-arginine uptake, the citrulline-NO cycle and arginase II in the rat brain: an in situ hybridization study (1999), Brain Res. Mol. Brain Res., 70, 231-241.
Organisms: Rattus norvegicus
Natural substrates and products: (Nomega-L-arginino)succinate <=> fumarate + L-arginine
Substrates and products: (Nomega-L-arginino)succinate -> fumarate + L-arginine
Source tissue: astrocyte; brain; not found in oligodendrocytes; neuron
Names used: AL

Yu, B.; Howell, P.L. Intragenic complementation and the structure and function of argininosuccinate lyase (2000), Cell. Mol. Life Sci., 57, 1637-1651.
Organisms: Homo sapiens
Protein: mutations in ASL result the clinical condition argininosuccinate aciuria
Natural substrates and products: (Nomega-L-arginino)succinate <=> fumarate + L-arginine
Substrates and products: (Nomega-L-arginino)succinate -> fumarate + L-arginine
Inhibitors (-): citrulline (noncompetitive vs. fumarate and arginine); succinate (noncompetitive vs. fumarate and arginine)
KM: 0.2 mM for argininosuccinate; 3 mM for arginine; 5.3 mM for fumarate
Specific activity: 8 µmol/min/mg (synthesis of argininosuccinate); 10.3 µmol/min/mg (deamination of argininosuccinate)
Localisation: cytosol
Source tissue: brain; erythrocyte; heart; kidney; liver (predominant expression); muscle; pancreas; skin fibroblast
Subunits: tetramer (4 * 51600, deduced from nucleotide sequence)
Molecular weight: 51600 Da (4 * 51600, deduced from nucleotide sequence)
Stability: ASL undergoes cold dissociation via a dimer intermediate
Purification: liver ASL
Names used: ASL

Troshina, O.; Hansel, A.; Lindblad, P. Cloning, characterization, and functional expression in Escherichia coli of argH encoding argininosuccinate lyase in the cyanobacterium Nostoc sp. strain PCC 73102 (2001), Curr. Microbiol., 43, 260-264.
Organisms: Nostoc sp.
Protein: argH (Q9LAE5) (strain PCC 73102)
Natural substrates and products: (Nomega-L-arginino)succinate <=> fumarate + L-arginine
Substrates and products: (Nomega-L-arginino)succinate -> fumarate + L-arginine
Subunits: tetramer (4 * 53000, SDS-PAGe, recombinant ASL)
Molecular weight: 53000 Da (4 * 53000, SDS-PAGe, recombinant ASL); 215000 Da (native PAGE, recombinant ASL)
Cloning: expression in Escherichia coli
Purification: recombinant His-tagged ASL
Names used: ASL

Van Geldre, L.A.; Timmermans, J.P.; Lefebvre, R.A. L-citrulline recycling by argininosuccinate synthetase and lyase in rat gastric fundus (2002), Eur. J. Pharmacol., 455, 149-160.
Organisms: Rattus norvegicus
Natural substrates and products: (Nomega-L-arginino)succinate <=> fumarate + L-arginine
Substrates and products: (Nomega-L-arginino)succinate -> fumarate + L-arginine
Source tissue: gastric fundus; neuron (neurons of the myenteric plexus); smooth muscle (nerve fibers of smooth muscle layer)

Cohen-Kupiec, R.; Kupiec, M.; Sandbeck, K.; Leigh, J.A. Functional conservation between the argininosuccinate lyase of the archaeon Methanococcus maripaludis and the corresponding bacterial and eukaryal genes (1999), FEMS Microbiol. Lett., 173, 231-238.
Organisms: Methanococcus maripaludis
Natural substrates and products: (Nomega-L-arginino)succinate <=> fumarate + L-arginine (last step in the biosynthesis of arginine)
Substrates and products: (Nomega-L-arginino)succinate -> fumarate + L-arginine
Cloning: cloning of argH gene encoding ASL
Names used: ASL

Sampaleanu, L.M.; Yu, B.; Howell, P.L. Mutational analysis of duck delta 2 crystallin and the structure of an inactive mutant with bound substrate provide insight into the enzymatic mechanism of argininosuccinate lyase (2002), J. Biol. Chem., 277, 4166-4175.
Organisms: Anas platyrhynchos
Natural substrates and products: (Nomega-L-arginino)succinate <=> fumarate + L-arginine
Substrates and products: (Nomega-L-arginino)succinate -> fumarate + L-arginine
Localisation: soluble
Source tissue: eye (lens)
Crystal structure: S283A mutant, hanging-drop vapor diffusion at room temperatur, 9 mg/ml protein in 10 mM Tris-HCl, pH 7.5 and 1 mM EDTA is preincubated with 75 mM argininosuccinate, subsequently 0.005 ml drops of the solution are mixed with an equal ammount of precipitating solution consisting of 12% polyethylene glycol 2000 MME, 300 mM MgCl2, 100 mM HEPES, pH 7.4, crystals diffract to 1.96 A resolution
Cloning: expression in Escherichia coli
Purification: recombinant His-tagged ASL
Names used: delta2 crystallin

Latasa, M.U.; Carretero, M.V.; Garcia-Trevijano, E.R.; Torres, L.; Mato, J.M.; Avila, M.A. Identification of argininosuccinate lyase as a hypoxia-responsive gene in rat hepatocytes (2000), J. Hepatol., 33, 709-715.
Organisms: Rattus norvegicus
Natural substrates and products: (Nomega-L-arginino)succinate <=> fumarate + L-arginine
Substrates and products: (Nomega-L-arginino)succinate -> fumarate + L-arginine
Localisation: cytosol
Source tissue: hepatocyte (ASL expression is time-dependently reduced in hypoxia)
Names used: ASL

Linnebank, M.; Homberger, A.; Rapp, B.; Winter, C.; Marquardt, T.; Harms, E.; Koch, H.G. Two novel mutations (E86A, R113W) in argininosuccinate lyase deficiency and evidence for highly variable splicing of the human argininosuccinate lyase gene (2000), J. Inherit. Metab. Dis., 23, 308-312.
Organisms: Homo sapiens
Natural substrates and products: (Nomega-L-arginino)succinate <=> fumarate + L-arginine
Substrates and products: (Nomega-L-arginino)succinate -> fumarate + L-arginine
Source tissue: liver
Variants: the mutations E86A and R113W identified on separate alleles are most likely to determine ASL-deficiency in a severely affected patient with neonatal onset of the disease
Cloning: cloning of cDNA
Names used: ASL

Daniel, E.E.; Wang, Y.F.; Salapatek, A.M.; Mao, Y.K.; Mori, M. Arginosuccinate synthetase, arginosuccinate lyase and NOS in canine gastroinestinal tract (2000), Neurogastroenterol. Motil., 12, 317-334.
Organisms: Canis lupus familiaris
Natural substrates and products: (Nomega-L-arginino)succinate <=> fumarate + L-arginine
Substrates and products: (Nomega-L-arginino)succinate -> fumarate + L-arginine
Source tissue: gastrointestinal tract (present in neurones and nerve fibres in the myenteric plexus of the lower oesophagael sphincter, antrum, pylorus, ileum and colon, in the submucosal plexus of ileum and colon, in longitudinal muscle of ileum and colon, nerve bundles of circular muscles)

Bhaumik, P.; Koski, M.K.; Bergmann, U.; Wierenga, R.K. Structure determination and refinement at 2.44 A resolution of argininosuccinate lyase from Escherichia coli (2004), Acta Crystallogr. Sect. D, 60, 1964-1970.
Organisms: Escherichia coli
Natural substrates and products: omega-N-(L-arginino)succinate -> L-arginine + fumarate
Subunits: tetramer
Crystal structure: crystallized from a highly concentrated sample of purified recombinant alpha-methylacyl-CoA-racemase with arginosuccinate lyase as a minor impurity, growing at room temperature in mother liquid consisting of 1.26 M ammonium phosphate pH 7.0, small bipyramidal crystals, molecular replacement at 2.44 A resolution

Tsai, M.; Sampaleanu, L.M.; Greene, C.; Creagh, L.; Haynes, C.; Howell, P.L. A duck delta1 crystallin double loop mutant provides insight into residues important for argininosuccinate lyase activity (2004), Biochemistry, 43, 11672-11682.
Organisms: Anas sp.
Natural substrates and products: omega-N-(L-arginino)succinate -> L-arginine + fumarate
Source tissue: eye
Variants: double loop mutant DLM, enzymatically inactive
Crystal structure: apoenzyme and complex of double loop mutant with sulfate, growing at room temperature using the hanging drop vapor diffusion method, molecular replacement at 2.2 A resolution for the DLM-sulfate complex, 2.5 A resolution for the apoenzyme
Cloning: expressed as His tag enzyme

Tsai, M.; Koo, J.; Howell, P.L. Recovery of argininosuccinate lyase activity in duck delta1 crystallin (2005), Biochemistry, 44, 9034-9044.
Organisms: Anas sp.
Natural substrates and products: omega-N-(L-arginino)succinate -> L-arginine + fumarate
Substrates and products: argininosuccinate -> fumarate + L-arginine
KM: 0.045 mM for argininosuccinate (wild type, 25 °C, 10 mM Tris-HCl, pH 7.5, 1 mM EDTA); 0.069 mM for argininosuccinate (mutant W9R, 25 °C, 10 mM Tris-HCl, pH 7.5, 1 mM EDTA); 0.083 mM for argininosuccinate (mutant TRUN1-8, 25 °C, 10 mM Tris-HCl, pH 7.5, 1 mM EDTA); 0.105 mM for argininosuccinate (mutant TRUN1-9, 25 °C, 10 mM Tris-HCl, pH 7.5, 1 mM EDTA); 0.106 mM for argininosuccinate (mutant W9Y, 25 °C, 10 mM Tris-HCl, pH 7.5, 1 mM EDTA); 0.111 mM for argininosuccinate (mutant W9F, 25 °C, 10 mM Tris-HCl, pH 7.5, 1 mM EDTA); 0.112 mM for argininosuccinate (mutant W9A, 25 °C, 10 mM Tris-HCl, pH 7.5, 1 mM EDTA); 0.115 mM for argininosuccinate (mutant W9M, 25 °C, 10 mM Tris-HCl, pH 7.5, 1 mM EDTA); 0.119 mM for argininosuccinate (211-chimera, 25 °C, 10 mM Tris-HCl, pH 7.5, 1 mM EDTA); 0.212 mM for argininosuccinate (mutant M9F/E115D, 25 °C, 10 mM Tris-HCl, pH 7.5, 1 mM EDTA); 0.255 mM for argininosuccinate (mutant D115A, 25 °C, 10 mM Tris-HCl, pH 7.5, 1 mM EDTA); 0.273 mM for argininosuccinate (mutant D115E, 25 °C, 10 mM Tris-HCl, pH 7.5, 1 mM EDTA); 0.294 mM for argininosuccinate (mutant M9W/E115D, 25 °C, 10 mM Tris-HCl, pH 7.5, 1 mM EDTA); 0.61 mM for argininosuccinate (mutant M9Y/E115D, 25 °C, 10 mM Tris-HCl, pH 7.5, 1 mM EDTA); 2.724 mM for argininosuccinate (mutant M9W, 25 °C, 10 mM Tris-HCl, pH 7.5, 1 mM EDTA); 3.159 mM for argininosuccinate (mutant M9W/V14S, 25 °C, 10 mM Tris-HCl, pH 7.5, 1 mM EDTA)
Source tissue: eye
Variants: A41G/I43M (mutant without enzyme activity); D115A (mutant with 45% enzyme activity); D115E (mutant with 42.6% enzyme activity); E115D (mutant without enzyme activity); I143M (mutant without enzyme activity); M9F/E115D (mutant with 3.3% enzyme activity); M9W (mutant with 2.0% enzyme activity); M9W/E115D (mutant with 17% enzyme activity); M9W/V14S (mutant with 1.9% enzyme activity); M9Y/E115D (mutant with 5.5% enzyme activity); TRUN1-8 (mutant with 37% enzyme activity); TRUN1-9 (mutant with 2.1% enzyme activity); W9A (mutant with 1.9% enzyme activity); W9F (mutant with 11.3% enzyme activity); W9M (mutant with 1.0% enzyme activity); W9R (mutant with 3% enzyme activity); W9Y (mutant with 49.5% enzyme activity)
Subunits: homotetramer
Cloning: expressed as His tag enzymes
Names used: ASL (delta2-crystallin)

Yim, S.H.; Lee, M.S. Molecular cloning and analysis of the argH gene encoding argininosuccinate lyase from Corynebacterium glutamicum (2005), Korean J. Genet., 27, 25-33.
Organisms: Corynebacterium glutamicum
Natural substrates and products: omega-N-(L-arginino)succinate -> L-arginine + fumarate
Specific activity: 8.6 µmol/min/mg (pRH1, units/mg)
Cloning: expression in Escherichia coli argH auxotroph, deficient in argininosuccinate lyase

Bizzoco, E.; Vannucchi, M.G.; Faussone-Pellegrini, M.S. Transient ischemia increases neuronal nitric oxide synthase, argininosuccinate synthetase and argininosuccinate lyase co-expression in rat striatal neurons (2007), Exp. Neurol., 204, 252-259.
Organisms: Rattus norvegicus
Protein: male wistar rat
Natural substrates and products: 2-(Nomega-L-arginino)succinate -> fumarate + L-arginine
Source tissue: brain (striatal neurons)
Application: medicine (transient ischemia induces changes in the number and percentage of the nNOS+ neurons also expressing argininosuccinate lyase)
Names used: Argininosuccinate lyase; ASL